Nitrogen metabolism in Mycobacteroides abscessus (strain ATCC 19977 / DSM 44196 / CCUG 20993 / CIP 104536 / JCM 13569 / NCTC 13031 / TMC 1543 / L948) (Mycobacterium abscessus)

Class: Nitrogen metabolism

Member: Peroxynitrite isomerase, gene MAB_0732c, UniProt B1MI06, EC 5.99.-.-
  peroxynitrite => nitrate [RHEA:63116]
  Cofactors: heme b
  Evidence for the pathway: by sequence model
